MetaCyc pathway: calendate biosynthesis

2 reactions in ModelSEED biochemistry, ordered through shared intermediates.

1. rxn24906 | RXN-8411.c | Linoleate <=> 2 H+ + calendate | dG'0 0.8 +/- 0.6 kcal/mol (eQuilibrator)
2. rxn43065 | unnamed reaction | O2 + Donor-H2 + Linoleoyl-groups <=> 2 H2O + Acceptor + Calendoyl-Lipid | EC 1.14.19.14

Classes: Conjugated Fatty Acid Biosynthesis; Polyunsaturated Fatty Acid Biosynthesis; Unsaturated Fatty Acid Biosynthesis; Fatty Acid Biosynthesis; Fatty Acid and Lipid Biosynthesis